protease A inhibitor 3
KEGG ortholog K23592
Symbol: PAI3

## Functional classification
* KEGG Orthology (KO) > Brite Hierarchies > Protein families: metabolism > Peptidases and inhibitors
* Peptidases and inhibitors > Peptidase inhibitors > Family I34: IA3 family

## Genes in model organisms
* Saccharomyces cerevisiae (budding yeast): PAI3

## Cross-references
* GO: 0019828

## References
* Schu P and Wolf DH. The proteinase yscA-inhibitor, IA3, gene. Studies of cytoplasmic proteinase inhibitor deficiency on yeast physiology. FEBS Lett 283:78-84 (1991) PMID:2037077
